Organism: Homo sapiens

Regulation collected from pathway and interaction resources:
- LIN28A (Protein lin-28 homolog A) represses transcription of [this gene product] [TransmiR; PMID 20935637, 21045151]
- AGO2 (Protein argonaute-2) induces transcription of [this gene product] [TransmiR; PMID 19064005]
- AKT1 (RAC-alpha serine/threonine-protein kinase) induces transcription of [this gene product] [TransmiR; PMID 19699171]
- EGR1 (Early growth response protein 1) regulates transcription of [this gene product] [TransmiR; PMID 20811575]
- HIF1A (Hypoxia-inducible factor 1-alpha) induces transcription of [this gene product] [TransmiR; PMID 23426184]
- KDM5B (Lysine-specific demethylase 5B) represses transcription of [this gene product] [TransmiR; PMID 21969366]
- LIN28B (Protein lin-28 homolog B) represses transcription of [this gene product] [TransmiR; PMID 21482675]
- MYC (Myc proto-oncogene protein) represses transcription of [this gene product] [TransmiR; PMID 19211792]
- RELA (Transcription factor p65) induces transcription of [this gene product] [TransmiR; PMID 25601191]
- TRIM32 (E3 ubiquitin-protein ligase TRIM32) induces transcription of [this gene product] [TransmiR; PMID 19269368]

Target: hsa-let-7e-5p
Identifier: MIMAT0000066